Reaction catalysed:
- prephenate + NAD(+) = 3-(4-hydroxyphenyl)pyruvate + CO2 + NADH
Rhea reactions: prephenate + NAD(+) = 3-(4-hydroxyphenyl)pyruvate + CO2 + NADH (RHEA:13869)
Pathways recorded on its proteins:
- Amino-acid biosynthesis; L-tyrosine biosynthesis; (4-hydroxyphenyl)pyruvate from prephenate (NAD(+) route) (22)
- Metabolic intermediate biosynthesis; prephenate biosynthesis; prephenate from chorismate (4)
- Antibiotic biosynthesis; novobiocin biosynthesis (1)
- Amino-acid biosynthesis; L-tyrosine biosynthesis; L-tyrosine from L-arogenate (NAD(+) route) (1)

Swiss-Prot proteins (23 in 23 organisms):
- Bacillus subtilis (strain 168): tyrA (P20692)
- Enterobacter agglomerans (Erwinia herbicola) (Pantoea agglomerans): tyrA (Q02287)
- Escherichia coli (strain K12): tyrA (P07023)
- Haemophilus influenzae (strain ATCC 51907 / DSM 11121 / KW20 / Rd): tyrA (P43902)
- Lactococcus lactis subsp. cremoris (strain MG1363): tyrA (P43901)
- Lactococcus lactis subsp. lactis (strain IL1403) (Streptococcus lactis): tyrA (Q9CET9)
- Mycobacterium tuberculosis (strain ATCC 25618 / H37Rv): tyrA (O69721)
- Shewanella oneidensis (strain ATCC 700550 / JCM 31522 / CIP 106686 / LMG 19005 / NCIMB 14063 / MR-1): tyrA (Q8EH68)
- Staphylococcus aureus (strain COL): tyrA (Q5HG54)
- Staphylococcus aureus (strain MRSA252): tyrA (Q6GH39)
- Staphylococcus aureus (strain MSSA476): tyrA (Q6G9J4)
- Staphylococcus aureus (strain MW2): tyrA (Q8NWU6)
- Staphylococcus aureus (strain Mu50 / ATCC 700699): tyrA (Q99UB6)
- Staphylococcus aureus (strain N315): tyrA (Q7A5R7)
- Staphylococcus aureus (strain NCTC 8325 / PS 47): tyrA (Q2FYS1)
- Staphylococcus aureus (strain USA300): tyrA (Q2FH71)
- Staphylococcus aureus (strain bovine RF122 / ET3-1): tyrA (Q2YXV4)
- Staphylococcus epidermidis (strain ATCC 12228 / FDA PCI 1200): tyrA (Q8CPB5)
- Staphylococcus epidermidis (strain ATCC 35984 / DSM 28319 / BCRC 17069 / CCUG 31568 / BM 3577 / RP62A): tyrA (Q5HPH6)
- Staphylococcus haemolyticus (strain JCSC1435): tyrA (Q4L672)
- Staphylococcus saprophyticus subsp. saprophyticus (strain ATCC 15305 / DSM 20229 / NCIMB 8711 / NCTC 7292 / S-41): tyrA (Q49XG5)
- Streptomyces niveus (Streptomyces spheroides): novF (Q9L9G2)
- Zymomonas mobilis subsp. mobilis (strain ATCC 31821 / ZM4 / CP4): tyrC (Q04983)

This is EC 1.3.1.12, prephenate dehydrogenase.
Other names: chorismate mutase--prephenate dehydrogenase; hydroxyphenylpyruvate synthase
Class: Oxidoreductases (EC 1.-.-.-) > Acting on the CH-CH group of donors (EC 1.3.-.-) > With NAD(+) or NADP(+) as acceptor (EC 1.3.1.-)
Comments:
- This enzyme in the enteric bacteria also possesses EC 5.4.99.5 activity and converts chorismate into prephenate.
